Ortholog: complement C1q subcomponent subunit A
KEGG ortholog K03986
Symbol: C1QA

Pathways:
* Efferocytosis (map04148)
* Complement and coagulation cascades (map04610)
* Alcoholic liver disease (map04936)
* Prion disease (map05020)
* Pertussis (map05133)
* Chagas disease (map05142)
* Staphylococcus aureus infection (map05150)
* Coronavirus disease - COVID-19 (map05171)
* Systemic lupus erythematosus (map05322)

Diseases:
* Classic complement pathway component defects (H00102)

Functional classification:
* KEGG Orthology (KO) > Brite Hierarchies > Protein families: genetic information processing > Membrane trafficking
* Membrane trafficking > Endocytosis > Phagocytosis > Opsonins

Genes in model organisms:
* Homo sapiens (human): C1QA
* Mus musculus (house mouse): C1qa
* Rattus norvegicus (rat): C1qa
* Danio rerio (zebrafish): c1qa

Cross-references:
* GO: 0005602

References:
* Georgakopoulos T et al. C1q aggregate binding for the determination of anti-complementary activity of immunoglobulin products. Biologicals 39:38-42 (2011) doi:10.1016/j.biologicals.2010.11.002
* Petry F et al. Gene expression of the A- and B-chain of mouse C1q in different tissues and the characterization of the recombinant A-chain. J Immunol 147:3988-93 (1991) PMID:1940381
